Pathway figure: Pregnancy and Prenatal Management of Congenital Adrenal Hyperplasia
Paper: Pregnancy and Prenatal Management of Congenital Adrenal Hyperplasia. Gianluca Cera, et al. J Clin Med. 2022 Oct;11(20):6156. PMC9605322, F1
Text mining of the figure suggests these Homo sapiens genes: HSD3B1, CYP11A1, STAR, GUCY2C, CD163L1, CYP11B1, CYP17A1, POR, VDAC2, HSD11B1, HSD17B1

Caption: Steroid hormones synthesis pathway. P450scc: cholesterol side-chain cleavage enzyme; STAR: steroidogenic acute regulatory protein; POR: cytochrome P450 reductase; P450c17: steroid 17 alpha-hydroxylase/17,20 lyase; HSD: hydroxysteroid dehydrogenase; P450c21: 21-hydroxylase; P450c11: 11β-hydroxylase; P450Aro: aromatase. Solid black arrows: conversion; solid blue circles: catalysis; dashed blue lines: stimulation; solid dashed red lines: associated disorders.
